Compound: Coenzyme M 7-mercaptoheptanoylthreonine-phosphate heterodisulfide
KEGG compound C04832
Also called: Coenzyme M-HTP heterodisulfide; CoM-S-S-CoB; N-{7-[(2-Sulfoethyl)dithio]heptanoyl}-3-O-phospho-L-threonine

Properties:
- Formula: C13H26NO10PS3
- Exact mass: 483.0456
- Mol weight: 483.52

Reactions:
- Coenzyme M 7-mercaptoheptanoylthreonine-phosphate heterodisulfide + Dihydromethanophenazine <=> Coenzyme B + Coenzyme M + Methanophenazine (R04540, EC 1.8.98.1)
- Coenzyme B + 2-(Methylthio)ethanesulfonate <=> Coenzyme M 7-mercaptoheptanoylthreonine-phosphate heterodisulfide + Methane (R04541, EC 2.8.4.1)
- Fumarate + Coenzyme M + Coenzyme B <=> Succinate + Coenzyme M 7-mercaptoheptanoylthreonine-phosphate heterodisulfide (R10660, EC 1.3.4.1)
- Coenzyme B + Coenzyme M + 2 Coenzyme F420 + 2 Reduced ferredoxin + 2 H+ <=> Coenzyme M 7-mercaptoheptanoylthreonine-phosphate heterodisulfide + 2 Reduced coenzyme F420 + 2 Oxidized ferredoxin (R11928, EC 1.8.98.4)
- Coenzyme B + Coenzyme M + 2 Oxidized ferredoxin <=> Coenzyme M 7-mercaptoheptanoylthreonine-phosphate heterodisulfide + 2 Reduced ferredoxin + 2 H+ (R11931, EC 1.8.7.3)
- Coenzyme B + Coenzyme M + 2 Reduced ferredoxin + 2 H+ <=> Coenzyme M 7-mercaptoheptanoylthreonine-phosphate heterodisulfide + 2 Oxidized ferredoxin + 2 Hydrogen (R11943, EC 1.8.98.5)
- Coenzyme B + Coenzyme M + 2 Reduced ferredoxin + 2 CO2 + 2 H+ <=> Coenzyme M 7-mercaptoheptanoylthreonine-phosphate heterodisulfide + 2 Oxidized ferredoxin + 2 Formate (R11944, EC 1.8.98.6)

Pathways:
- Methane metabolism (map00680)
- Metabolic pathways (map01100)
- Microbial metabolism in diverse environments (map01120)
- Carbon metabolism (map01200)

Modules:
- Methanogenesis, methanol => methane (M00356)
- Methanogenesis, acetate => methane (M00357)
- Methanogenesis, methylamine/dimethylamine/trimethylamine => methane (M00563)
- Methanogenesis, CO2 => methane (M00567)

Cross-references:
- PubChem: 7393
- ChEBI: 18209
- J-GLOBAL: J977.616H
